Eucommia ulmoides Oliver's Multitarget Mechanism for Treatment of Ankylosing Spondylitis: A Study Based on Network Pharmacology and Molecular Docking
Eucommia ulmoides Oliver's Multitarget Mechanism for Treatment of Ankylosing Spondylitis: A Study Based on Network Pharmacology and Molecular Docking. Hong-Sheng Zhang, et al. Evid Based Complement Alternat Med. 2022;2022:3699146. PMC9578855, F7

Related targets of Duzhong and IL-17 signaling pathway. Red star indicates the intersection target of drug and disease.

Text mining of the figure suggests these Homo sapiens genes: CD4, TAL1, 100187907
